MNXR118667: 2,3-bis-O-geranylgeranyl-sn-glycerol 1-phosphate reductase [NAD(P)H]

Reaction: 8 NAD(P) (MNXM137) + 2,3-bis-O-(phytanyl)-sn-glycerol 1-phosphate (MNXM145628) = 8 NAD(P)H (MNXM162231) + 2,3-bis-O-(geranylgeranyl)-sn-glycerol 1-phosphate (MNXM741317)
Not balanced or not checked.
Compounds:
- NAD(P) (MNXM137; metacycM:NAD-P-OR-NOP), C21H25N7O14P2*, charge -1, SMILES [*]O[C@@H]1[C@H](O)[C@@H](COP(=O)([O-])OP(=O)([O-])OC[C@H]2O[C@@H]([N+]3=CC=CC(C(N)=O)=C3)[C@H](O)[C@@H]2O)O[C@H]1N1C=NC2=C(N)N=CN=C21
- 2,3-bis-O-(phytanyl)-sn-glycerol 1-phosphate (MNXM145628; chebi:73125), C43H87O6P, charge -2, SMILES CC(C)CCC[C@@H](C)CCC[C@@H](C)CCC[C@@H](C)CCOC[C@@H](COP(=O)([O-])[O-])OCC[C@H](C)CCC[C@H](C)CCC[C@H](C)CCCC(C)C
- NAD(P)H (MNXM162231; metacycM:NADH-P-OR-NOP), C21H26N7O14P2*, charge -2, SMILES [*]O[C@@H]1[C@H](O)[C@@H](COP(=O)([O-])OP(=O)([O-])OC[C@H]2O[C@@H](N3C=CCC(C(N)=O)=C3)[C@H](O)[C@@H]2O)O[C@H]1N1C=NC2=C1N=CN=C2N
- 2,3-bis-O-(geranylgeranyl)-sn-glycerol 1-phosphate (MNXM741317; chebi:58837), C43H71O6P, charge -2, SMILES CC(C)=CCC/C(C)=C/CC/C(C)=C/CC/C(C)=C/COC[C@@H](COP(=O)([O-])[O-])OC/C=C(\C)CC/C=C(\C)CC/C=C(\C)CCC=C(C)C
EC numbers: 1.3.1.101 (2,3-bis-O-geranylgeranyl-sn-glycerol 1-phosphate reductase [NAD(P)H])

The same reaction in each source database:
- MetaCyc RXN-14398: 2,3-bis-O-phytanyl-sn-glycerol 1-phosphate + 8 NAD(P)+ <= 2,3-bis-O-geranylgeranyl-sn-glycerol 1-phosphate + 8 NAD(P)H + 8 H+
- ModelSEED rxn46348: 8 NAD-P-OR-NOP + 2,3-Bis-(O-phytanyl)-sn-glycerol 1-phosphate = 8 H+ + 2,3-Bis-O-(geranylgeranyl)glycerol 1-phosphate + 8 NADH-P-OR-NOP
